Bictegravir
KEGG drug group DG02404

Class:
Antiviral
DG03107  Anti-HIV agent
DG03135  HIV integrase inhibitor

Members:
D10909  Bictegravir (USAN/INN)
D10910  Bictegravir sodium (JAN/USAN)
